IFITM3 (Homo sapiens): relations recorded in PhosphoSitePlus

IFITM3 has its phosphorylation controlled by FYN [PMID 18578522, 21253578, 23055554, 24627473, 25159151, 26354436 and 2 more].